Progesterone (part 1 of 2)
Rattus norvegicus, Comparative Toxicogenomics Database, MeSH D011374

Progesterone results in increased expression of mRNA:
- Abcb1b, Abcc9, Abcg1, Acadl, Acsl1, Acta1, Adcy5, Ak1, Akap1, Akap5, Alas1, ALDH1A4, Aldh1l1, Aldh6a1, Aox1, Aqp1, Art3, Atp1a1, Atp2a2, Avpi1, Baiap2, Bcl2l1, Birc2, Bmp6, Bmp7, Btg2, Cacna1c, Cacna1g, Cap2, Ccng1, Cd36, Cdkn1c, Cdo1, Cebpb, Cebpd, Ckm, Clstn2, Clu, Coro6, Cox6a2, Cox8b, Cp, Cpt1b, Cpz, Crispld2, Cryab, Csrp3, Cxcl12, Cyp1b1, Dcxr, Ddt, Des, Dpep1, Dpp6, Ech1, Echs1, Egln3, Eloa, F3, Fabp3, Fbn2, Fmo3, Gadd45a, Gas6, Gcnt1, Gda, Gdf15, Ghr, Gja1, Gja5, Glul, Gnao1, Got1, Gpx3, Gsta1, Gstk1, Gstt2, Gyg1, Hibadh, Hmgcs2, Hopx, Hsd11b1, Hspb1, Hspb6, Hspb8, Htr2a, Igfbp3, Il1r1, Irs3, Itga8, Ivd, Kcne1, Kcnk3, Kdr, Klf15, Klf9, Ldhb, Lpar1, Lpl, Map1b, Mgst1, Mpc1, Mt1a, Mtus1, Myh11, Myh6, Myh7, Myl1, Ndrg2, Ndrg4, Neu3, Nexn, Nppa, Nppb, Nqo1, Nr1d1, Nt5e, Omd, Oplah, Parm1, Pcca, Pde4dip, Pdk2, Pfkm, Phox2a, Phyh, Pim3, Pla2g5, Plaat3, PLM, Podxl, Ppif, Prkaa2, Ptgds, Ptgr1, Ptgs1, Ptprr, Pygm, Qsox1, Retsat, Ryr2, Sardh, Scn1b, Selenbp1, Selenop, Serpina3n, Sgk1, Sh3kbp1, Slc16a1, Slc25a4 (PMID 20726854)
- Slc2a1, Slc2a4, Slc38a1, Slc5a7, Smad7, Sord, Xdh, Speg, Srebf1, Srpx, Sult1a1, Sv2b, Tfrc, Tgfbr3, Tgm2, Timm10, Timp3, Tmod1, Tnni3, Tns1, Trim63, Tsc22d3, Vax2, Vcan, Vegfd, Zhx3 (PMID 20726854)
- Alox15, mt-Atp8, Calca, Casp4, Casp8, Ccr1, Cd38, Cd44, Cflar, Ctsk, Fabp4, Gzmb, Hmox1, Ifitm1, Ifitm2, Il13ra1, Il1rn, Il33, Il7r, Itgb1, Kng1, Ldha, Lifr, Lipa, Mmp8, Mmp9, Nck1, Odc1, Plod2, Polr2m, Ptgs2, Senp18, Stc1, Tnfrsf1a, Tpte2, Traf6, Trh, Vcam1 (PMID 21770760)
- Calm1, Calr, Dus1l, Gapdh, Hspa4, Pln, Ppp2ca, PRL2C2, Scg2, Sst (PMID 16376865)
- Axin1, Btrc, Ccnd1, Ccnd3, Ldlr, Mapk9, Plaur, Prkcd, Rhoa (PMID 17170212)
- Cnp, Igf1, Igf1r, Igfbp2, Igfbp6 (PMID 19853640)
- Areg, Egf, Egfr, Tgfa (PMID 18591650)
- Pgr, Prpsap1, Rap1b (PMID 10888668)
- Calcrl, Ramp1 (PMID 15469997)
- Egr2, Sox10 (PMID 17478888)
- Mpz, Pmp22 (PMID 16787508)
- Pparg, Tfam (PMID 16954335)
- Adrb2 (PMID 15985637)
- Aurka (PMID 12124350)
- Bcl2 (PMID 15941375)
- Cyp3a23-3a1 (PMID 10707959)
- F2r (PMID 11733402)
- Gfap (PMID 19360904)
- Gsta2 (PMID 11502894)
- Kcnma1 (PMID 16102753)
- Per1 (PMID 17761890)
- Ppargc1a (PMID 23056435)
- Slc22a19 (PMID 20865662)
- Slc9a1 (PMID 23509787)
- Sphk1 (PMID 17164439)
- Tgfb1 (PMID 15618244)

Progesterone results in decreased expression of mRNA:
- Amigo3, Aurkb, Bhlhe41, Ccl2, Ccnb1, Cd200, Cd44, Cdc20, Cdk1, Cfh, Chek1, Cmklr1, Cxcr4, Dbn1, Dbp, Ddx39a, Edn1, Egr1, Fxyd5, Fxyd6, Gatm, Gp1bb, Gpr149, Grem1, Gucy1a1, H2az1, Hmgb2, Hnrnpab, Hnrnph1, Il1rl1, Klf10, Lig1, Marcks, Mcm6, Myh3, Nes, Nup153, Olr1, Pcna, Per2, Pfn2, Plk2, Pold1, Ptk2, Pttg1, Rbm14, Reg3b, Rgs5, Rpa2, Ruvbl1, Sdc1, Sdc2, Serpine2, Sfpq, Sfxn3, Slc25a25, Slc7a3, Spag5, Srsf10, Stmn1, Thbd, Timeless, Tk1, Tmpo, Tmsb15b2, Top2a, Tpbg, Trpc6, Tubb3, Txnip, Tyro3, Uchl1 (PMID 20726854)
- Bag4, Epha6, Fgf4, Ins2, Kcnj13, Nodal, Pthlh, Rnf135, Slc9a2 (PMID 21770760)
- Gsk3b, Jun, Prkce (PMID 17170212)
- Ahr, Cyp1a1 (PMID 32668270)
- Arc, Fos (PMID 16376865)
- Bad, Bax (PMID 15941375)
- Creb1, Nfat5 (PMID 21371490)
- Icam1, Selp (PMID 22903158)
- Nos2, Ptgs2 (PMID 16399999)
- Sod2, Sod3 (PMID 16195479)
- Esr1 (PMID 16002535)
- Esr2 (PMID 19094096)
- Mstn (PMID 18845635)
- Prl (PMID 22785235)
- Prlr (PMID 16107292)

Progesterone results in increased expression of protein:
- Bcl2, Bcl2l1 (PMID 15941375)
- Ctnnb1, Plaur (PMID 17170212)
- Egr2, Sox10 (PMID 17478888)
- Agrn (PMID 16777347)
- Elovl6 (PMID 23180365)
- Gnas (PMID 15469997)
- Map2 (PMID 16054770)
- Nos3 (PMID 15358673)
- Per1 (PMID 17761890)
- Ptger2 (PMID 19801535)
- Ptk2 (PMID 20959644)
- Slc22a19 (PMID 20865662)
- Slc9a1 (PMID 23509787)

Progesterone results in decreased expression of protein:
- Icam1, Il1b, Tnf (PMID 17868700)
- Gsk3b, Mapt (PMID 17443805)
- Avp (PMID 16454802)
- Cyp1b1 (PMID 8674863)
- Esr1 (PMID 16002535)
- Fshb (PMID 19729004)
- Gabrd (PMID 16914187)
- Itga2 (PMID 20959644)
- Ptger4 (PMID 19801535)
- Slc26a1 (PMID 19002488)
- Slc5a2 (PMID 22262063)

Progesterone affects the expression of mRNA:
- Ahr, Ahrr, Arnt, Arnt2, Nfe2l2, Pgr (PMID 24777823)
- Scnn1a, Scnn1b, Scnn1g (PMID 17939260)
- Hsd11b1, Nr3c1 (PMID 19208548)
- Gabrd (PMID 16879715)

Progesterone affects the expression of protein:
- Scnn1a, Scnn1b, Scnn1g (PMID 17939260)
- Gabrb1, Gabrd (PMID 15834956)
- Ahr (PMID 24777823)
- Gabra4 (PMID 12522171)
- Hsd11b1 (PMID 19208548)
- Hspa1a (PMID 16797538)

Progesterone results in increased phosphorylation of protein:
- Atp5f1b, Sfn (PMID 17303654)
- Mapk1, Mapk3 (PMID 21258428)
- Akt1 (PMID 28324061)
- Mapt (PMID 17443805)

Progesterone results in increased activity of protein:
- Atp1a1 (PMID 22759964)
- Calca (PMID 9887042)
- Nos3 (PMID 15358673)
- Pgr (PMID 16284289)
- Slc1a1 (PMID 23602688)
- Sod1 (PMID 15820610)

Progesterone results in decreased activity of protein:
- Sod2, Sod3 (PMID 16195479)
- P2rx3 (PMID 21178388)
- Ptgr1 (PMID 11524419)
- Th (PMID 18096660)

Progesterone binds to protein:
- Ar (PMID 14565775)
- Nr3c2 (PMID 14667981)
- Pgr (PMID 4375319)
- Pgrmc1 (PMID 15934950)

Progesterone affects the localization of protein:
- Aqp1, Aqp5 (PMID 16452730)
- Pgr (PMID 10888668)

Progesterone results in decreased phosphorylation of protein:
- Gsk3b (PMID 17443805)
- Insr (PMID 17068109)
- Th (PMID 18096660)

Progesterone results in increased expression of mRNA alternative form:
- Kcnma1 (PMID 16102753)
- Vegfa (PMID 8344219)

Progesterone results in decreased expression of mRNA alternative form:
- Esr1 (PMID 16002535)

Progesterone metabolite affects the expression of mRNA:
- Gabrd (PMID 16879715)

Progesterone metabolite results in increased activity of protein:
- Nr1i2 (PMID 15846226)

Progesterone analog results in decreased activity of protein:
- Srd5a1 (PMID 20359488)

Interactions in context:
- Progesterone promotes the reaction [Hydrogen Peroxide results in increased expression of ACTA2 protein] (PMID 16284289)
- [Genistein co-treated with estradiol-17-benzoate co-treated with Progesterone] results in increased expression of ADCY2 protein (PMID 26529183)
- ADM protein affects the abundance of Progesterone (PMID 21824440)
- ADM protein inhibits the reaction [CGA protein results in increased secretion of Progesterone] (PMID 18401014)
- [Progesterone co-treated with Estradiol] affects the expression of AHR mRNA (PMID 24777823)
- [Progesterone co-treated with Estradiol] affects the expression of AHR protein (PMID 24777823)
- [Progesterone co-treated with Estradiol] affects the expression of AHRR mRNA (PMID 24777823)
- [Estradiol co-treated with Progesterone] results in decreased expression of AIF1 protein (PMID 21277368)
- AKR1C18 protein affects the metabolism of Progesterone (PMID 15261307)
- AKR1C18 protein results in increased metabolism of Progesterone (PMID 8172618)
- [Estradiol co-treated with Progesterone co-treated with Methylnitrosourea] results in increased phosphorylation of AKT1 protein (PMID 22465879)
- Mifepristone inhibits the reaction [Progesterone results in increased phosphorylation of AKT1 protein] (PMID 28324061)
- Pertussis Toxin inhibits the reaction [Progesterone results in increased phosphorylation of AKT1 protein] (PMID 28324061)
- [Estradiol co-treated with Progesterone] results in decreased expression of AQP1 mRNA (PMID 28341573)
- [Estradiol co-treated with Progesterone] results in increased expression of AQP1 protein (PMID 28341573)
- [Progesterone co-treated with Estrogens] affects the localization of AQP1 protein (PMID 16452730)
- Quercetin inhibits the reaction [[Estradiol co-treated with Progesterone] results in decreased expression of AQP1 mRNA] (PMID 28341573)
- Quercetin promotes the reaction [[Estradiol co-treated with Progesterone] results in increased expression of AQP1 protein] (PMID 28341573)
- [Estradiol co-treated with Progesterone] results in decreased expression of AQP2 mRNA (PMID 28341573)
- [Estradiol co-treated with Progesterone] results in decreased expression of AQP2 protein (PMID 28341573)
- Quercetin inhibits the reaction [[Estradiol co-treated with Progesterone] results in decreased expression of AQP2 mRNA] (PMID 28341573)
- Quercetin inhibits the reaction [[Estradiol co-treated with Progesterone] results in decreased expression of AQP2 protein] (PMID 28341573)
- [Estradiol co-treated with Progesterone] results in increased expression of AQP5 mRNA (PMID 28341573)
- [Estradiol co-treated with Progesterone] results in increased expression of AQP5 protein (PMID 28341573)
- [Progesterone co-treated with Estrogens] affects the localization of AQP5 protein (PMID 16452730)
- Progesterone inhibits the reaction [Estradiol results in decreased expression of AQP5 mRNA] (PMID 28341573)
- Progesterone promotes the reaction [Estradiol results in decreased expression of AQP5 protein] (PMID 28341573)
- Quercetin affects the reaction [[Estradiol co-treated with Progesterone] results in increased expression of AQP5 mRNA] (PMID 28341573)
- [Estradiol co-treated with Progesterone] results in increased expression of AQP7 mRNA (PMID 28341573)
- [Estradiol co-treated with Progesterone] results in increased expression of AQP7 protein (PMID 28341573)
- Quercetin inhibits the reaction [[Estradiol co-treated with Progesterone] results in increased expression of AQP7 mRNA] (PMID 28341573)
- Quercetin inhibits the reaction [[Estradiol co-treated with Progesterone] results in increased expression of AQP7 protein] (PMID 28341573)
- Progesterone analog binds to and results in decreased activity of AR protein (PMID 20359488)
- Estrogens promotes the reaction [Progesterone results in increased expression of AREG mRNA] (PMID 21258428)
- [Methylnitrosourea co-treated with Progesterone co-treated with Estradiol] results in increased expression of AREG mRNA (PMID 20732338)
- [Methylnitrosourea co-treated with Progesterone] results in increased expression of AREG mRNA (PMID 20732338)
- [Progesterone co-treated with Estrogens] results in increased expression of AREG protein (PMID 21258428)
- [Progesterone co-treated with Estradiol] affects the expression of ARNT mRNA (PMID 24777823)
- [Estrogens co-treated with Progesterone] inhibits the reaction [Methylnitrosourea results in increased expression of AURKA mRNA] (PMID 12124350)
- [Methylnitrosourea co-treated with Progesterone co-treated with Estradiol] results in decreased expression of BAD mRNA (PMID 20732338)
- [Estradiol co-treated with Progesterone co-treated with Methylnitrosourea] results in decreased expression of BAX protein (PMID 22465879)
- [Methylnitrosourea co-treated with Progesterone co-treated with Estradiol] results in decreased expression of BAX mRNA (PMID 20732338)
- [Methylnitrosourea co-treated with Progesterone] results in decreased expression of BAX mRNA (PMID 20732338)
- [Estradiol co-treated with Progesterone co-treated with Methylnitrosourea] results in increased expression of BCL2 protein (PMID 22465879)
- [Methylnitrosourea co-treated with Progesterone co-treated with Estradiol] results in increased expression of BCL2 mRNA (PMID 20732338)
- [Methylnitrosourea co-treated with Progesterone] results in increased expression of BCL2 mRNA (PMID 20732338)
- [Progesterone co-treated with Estradiol] results in decreased expression of BCL2 mRNA (PMID 18829022)
- BCL2L1 mRNA affects the reaction [Progesterone inhibits the reaction [Doxorubicin results in increased activity of CASP3 protein]] (PMID 20726854)
- BCL2L1 mRNA affects the susceptibility to Progesterone (PMID 20726854)
- Mifepristone inhibits the reaction [Progesterone results in increased expression of BCL2L1 protein] (PMID 20726854)
- Progesterone inhibits the reaction [Estradiol results in increased expression of BDNF protein] (PMID 15570173)
- [BMP15 protein results in decreased expression of STAR mRNA] inhibits the reaction [FSHB protein results in increased abundance of Progesterone] (PMID 22067323)
- IGF1 protein inhibits the reaction [BMP15 protein inhibits the reaction [FSHB protein results in increased abundance of Progesterone]] (PMID 22067323)
- [BMP2 protein results in decreased expression of STAR mRNA] inhibits the reaction [FSHB protein results in increased abundance of Progesterone] (PMID 22067323)
- IGF1 protein inhibits the reaction [BMP2 protein inhibits the reaction [FSHB protein results in increased abundance of Progesterone]] (PMID 22067323)
- [BMP4 protein results in decreased expression of STAR mRNA] inhibits the reaction [FSHB protein results in increased abundance of Progesterone] (PMID 22067323)
- GH1 protein inhibits the reaction [BMP4 protein inhibits the reaction [FSHB protein results in increased abundance of Progesterone]] (PMID 22067323)
- IGF1 protein inhibits the reaction [BMP4 protein inhibits the reaction [FSHB protein results in increased abundance of Progesterone]] (PMID 22067323)
- [BMP6 protein results in decreased expression of STAR mRNA] inhibits the reaction [FSHB protein results in increased abundance of Progesterone] (PMID 22067323)
- GH1 protein inhibits the reaction [BMP6 protein inhibits the reaction [FSHB protein results in increased abundance of Progesterone]] (PMID 22067323)
- IGF1 protein inhibits the reaction [BMP6 protein inhibits the reaction [FSHB protein results in increased abundance of Progesterone]] (PMID 22067323)
- [BMP7 protein results in decreased expression of STAR mRNA] inhibits the reaction [FSHB protein results in increased abundance of Progesterone] (PMID 22067323)
- GH1 protein inhibits the reaction [BMP7 protein inhibits the reaction [FSHB protein results in increased abundance of Progesterone]] (PMID 22067323)
- IGF1 protein inhibits the reaction [BMP7 protein inhibits the reaction [FSHB protein results in increased abundance of Progesterone]] (PMID 22067323)
- Progesterone inhibits the reaction [Estradiol affects the expression of C3 mRNA] (PMID 24777823)
- Progesterone inhibits the reaction [Ethinyl Estradiol results in increased expression of C3 mRNA] (PMID 11566438)
- [Estradiol co-treated with Progesterone co-treated with Methylnitrosourea] results in decreased activity of CASP3 protein (PMID 22465879)
- [Methylnitrosourea co-treated with Progesterone co-treated with Estradiol] results in decreased expression of CASP3 mRNA (PMID 20732338)
- [Methylnitrosourea co-treated with Progesterone] results in decreased expression of CASP3 mRNA (PMID 20732338)
- Mifepristone inhibits the reaction [Progesterone inhibits the reaction [Doxorubicin results in increased activity of CASP3 protein]] (PMID 20726854, 26915917)
- Progesterone inhibits the reaction [Dicumarol promotes the reaction [Doxorubicin results in increased activity of CASP3 protein]] (PMID 21947872)
- Progesterone inhibits the reaction [Doxorubicin results in increased activity of CASP3 protein] (PMID 20726854, 21947872, 26915917)
- Progesterone inhibits the reaction [Isoproterenol results in increased activity of CASP3 protein] (PMID 20726854)
- Progesterone inhibits the reaction [Palmitates results in increased activity of CASP3 protein] (PMID 20726854)
- [Estradiol co-treated with Progesterone co-treated with Methylnitrosourea] results in decreased activity of CASP8 protein (PMID 22465879)
- [Methylnitrosourea co-treated with Progesterone co-treated with Estradiol] results in decreased expression of CASP8 mRNA (PMID 20732338)
- [Methylnitrosourea co-treated with Progesterone co-treated with Estradiol] results in decreased expression of CASP9 mRNA (PMID 20732338)
- [Estradiol co-treated with Progesterone] results in decreased expression of CCL2 mRNA (PMID 21277368)
- [Estradiol co-treated with Progesterone] results in decreased expression of CCL2 protein (PMID 21277368)
- [Estradiol co-treated with Progesterone] results in increased expression of CCL3 mRNA (PMID 21277368)
- [Estradiol co-treated with Progesterone] results in decreased expression of CCL5 mRNA (PMID 21277368)
- [Estradiol co-treated with Progesterone] results in decreased expression of CCL5 protein (PMID 21277368)
- [Methylnitrosourea co-treated with Progesterone co-treated with Estradiol] results in increased expression of CCND1 mRNA (PMID 20732338)
- [Methylnitrosourea co-treated with Progesterone co-treated with Estradiol] results in increased expression of CCND1 protein (PMID 20732338)
- [Methylnitrosourea co-treated with Progesterone] results in increased expression of CCND1 mRNA (PMID 20732338)
- [Methylnitrosourea co-treated with Progesterone] results in increased expression of CCND1 protein (PMID 20732338)
- [Estradiol co-treated with Progesterone] results in decreased expression of CD3E mRNA (PMID 21277368)
- [Estradiol co-treated with Progesterone] results in decreased expression of CD3E protein (PMID 21277368)
- [Estradiol co-treated with Progesterone] results in decreased expression of CD68 mRNA (PMID 21277368)
- [Genistein co-treated with estradiol-17-benzoate co-treated with Progesterone] results in increased expression of CFTR mRNA (PMID 26529183)
- [Genistein co-treated with estradiol-17-benzoate co-treated with Progesterone] results in increased expression of CFTR protein (PMID 26529183)
- [[3,4',5-trimethoxystilbene co-treated with CGA protein] results in decreased expression of CYP17A1 protein] which results in increased secretion of Progesterone (PMID 19603415)
- bifenthrin analog inhibits the reaction [CGA protein results in increased abundance of Progesterone] (PMID 21871944)
- CGA protein results in increased abundance of Progesterone (PMID 21458522, 21871944)
- CGA protein results in increased secretion of Progesterone (PMID 18401014)
- [[Resveratrol analog co-treated with CGA protein] results in decreased expression of CYP17A1 protein] which results in increased secretion of Progesterone (PMID 19603415)
- [[Resveratrol co-treated with CGA protein] results in decreased expression of CYP17A1 protein] which results in increased secretion of Progesterone (PMID 19603415)
- 2,2-bis(4-hydroxyphenyl)-1,1,1-trichloroethane inhibits the reaction [CGB3 protein results in increased chemical synthesis of Progesterone] (PMID 21664964)
- CGB3 protein results in increased abundance of Progesterone (PMID 23312234)
- CGB3 protein results in increased chemical synthesis of Progesterone (PMID 21664964)
- [FSHB protein co-treated with CGB3 protein] inhibits the reaction [Puromycin Aminonucleoside results in decreased abundance of Progesterone] (PMID 16574160)
- KISS1 protein promotes the reaction [CGB3 protein results in increased abundance of Progesterone] (PMID 23312234)
- Progesterone inhibits the reaction [Acetylcholine binds to CHRM1 protein] (PMID 15900516)
- Progesterone inhibits the reaction [Quinuclidinyl Benzilate binds to CHRM1 protein] (PMID 15900516)
- Progesterone inhibits the reaction [Acetylcholine binds to CHRM3 protein] (PMID 15900516)
- Progesterone inhibits the reaction [Quinuclidinyl Benzilate binds to CHRM3 protein] (PMID 15900516)
- Progesterone inhibits the reaction [Estrogens results in increased expression of CISH mRNA] (PMID 18325991)
- Progesterone inhibits the reaction [PRL protein results in increased expression of CISH mRNA] (PMID 18325991)
- CRH protein results in increased secretion of Progesterone (PMID 23133512)
- [Progesterone co-treated with Estradiol] results in increased expression of CYCS mRNA (PMID 18829022)
- [2,2-bis(4-hydroxyphenyl)-1,1,1-trichloroethane results in decreased activity of CYP11A1 protein] which results in decreased chemical synthesis of Progesterone (PMID 21664964)
- [bisphenol A affects the expression of CYP11A1 mRNA] which affects the abundance of Progesterone (PMID 18191889)
- CYP11A1 mRNA affects the abundance of Progesterone (PMID 10964264)
- CYP11A1 protein results in increased chemical synthesis of Progesterone (PMID 12699903)
- [Diethylstilbestrol results in decreased expression of CYP11A1 protein] which results in decreased abundance of Progesterone (PMID 23873838)
- [FSHB protein results in increased expression of CYP11A1 mRNA] which results in increased abundance of Progesterone (PMID 22067323)
- GH1 protein promotes the reaction [[FSHB protein results in increased expression of CYP11A1 mRNA] which results in increased abundance of Progesterone] (PMID 22067323)
- IGF1 protein promotes the reaction [[FSHB protein results in increased expression of CYP11A1 mRNA] which results in increased abundance of Progesterone] (PMID 22067323)
- manganese chloride inhibits the reaction [CYP11A1 protein results in increased chemical synthesis of Progesterone] (PMID 12699903)
- CYP17A1 protein affects the metabolism of Progesterone (PMID 15261307)
- [FSHB protein results in increased expression of CYP19A1 mRNA] which results in increased abundance of Progesterone (PMID 22067323)
- IGF1 protein promotes the reaction [[FSHB protein results in increased expression of CYP19A1 mRNA] which results in increased abundance of Progesterone] (PMID 22067323)
- [Estradiol co-treated with Progesterone] affects the expression of CYP1A1 mRNA (PMID 24777823)
- [Estradiol co-treated with Progesterone co-treated with Hydrocortisone co-treated with PRL protein] inhibits the reaction [benz(a)anthracene results in increased expression of CYP1A1 protein] (PMID 8674863)
- Progesterone inhibits the reaction [Tetrachlorodibenzodioxin results in increased expression of CYP1A1 mRNA] (PMID 32668270)
- [Estradiol co-treated with Progesterone co-treated with Hydrocortisone co-treated with PRL protein] inhibits the reaction [benz(a)anthracene results in increased expression of CYP1B1 protein] (PMID 8674863)
- Progesterone inhibits the reaction [benz(a)anthracene results in increased expression of CYP1B1 protein] (PMID 8674863)
- Progesterone inhibits the reaction [Tetrachlorodibenzodioxin results in increased expression of CYP1B1 mRNA] (PMID 32668270)
- Progesterone promotes the reaction [Benzene results in decreased activity of CYP2E1 protein] (PMID 18407866)
- [Estradiol co-treated with Progesterone] results in increased expression of DES mRNA (PMID 19089455)
- DLD protein results in increased abundance of Progesterone (PMID 25981801)
- [Estrogens co-treated with Progesterone] results in increased expression of EGFR mRNA (PMID 21258428)
- [Estrogens co-treated with Progesterone] results in increased expression of EGFR protein (PMID 21258428)
- [Estradiol co-treated with Progesterone co-treated with Methylnitrosourea] results in increased phosphorylation of EIF4EBP1 protein (PMID 22465879)
- bisphenol A inhibits the reaction [[Estradiol co-treated with Progesterone] results in increased expression of ESR1 protein] (PMID 18653720)
- Diethylstilbestrol inhibits the reaction [[Estradiol co-treated with Progesterone] results in increased expression of ESR1 protein] (PMID 18653720)
- [Estradiol co-treated with Progesterone] results in decreased expression of ESR1 mRNA (PMID 21277368)
- [Estradiol co-treated with Progesterone] results in decreased expression of ESR1 mRNA alternative form (PMID 16002535)
- [Estradiol co-treated with Progesterone] results in increased expression of ESR1 mRNA (PMID 18653720)
- Progesterone inhibits the reaction [Estradiol results in increased expression of ESR1 mRNA] (PMID 19094096)
- [Estradiol co-treated with Progesterone] results in decreased expression of ESR2 mRNA (PMID 21277368)
- Progesterone inhibits the reaction [Estradiol results in increased expression of ESR2 mRNA] (PMID 19094096)
- [Estrogens co-treated with Progesterone] results in increased expression of FOS protein (PMID 21258428)
- 2,2-bis(4-hydroxyphenyl)-1,1,1-trichloroethane inhibits the reaction [FSHB protein results in increased abundance of Progesterone] (PMID 16737795)
- 4-(5-benzo(1,3)dioxol-5-yl-4-pyridin-2-yl-1H-imidazol-2-yl)benzamide inhibits the reaction [[FSHB protein co-treated with TGFB1 protein] results in increased abundance of Progesterone] (PMID 21826657)
- AG 538 inhibits the reaction [FSHB protein results in increased abundance of Progesterone] (PMID 22067323)
- alpha-cyano-(3,4-dihydroxy)-N-benzylcinnamide promotes the reaction [FSHB protein results in increased abundance of Progesterone] (PMID 22067323)
- Dihydrotestosterone inhibits the reaction [FSHB protein results in increased abundance of Progesterone] (PMID 22948218)
- [FSHB protein co-treated with TGFB1 protein] results in increased abundance of Progesterone (PMID 21826657)
- FSHB protein results in increased abundance of Progesterone (PMID 22067323, 22948218, 23137853)
- [FSHB protein results in increased expression of HSD3B2 mRNA] which results in increased abundance of Progesterone (PMID 22067323)
- [FSHB protein results in increased expression of STAR mRNA] which results in increased abundance of Progesterone (PMID 22067323)
- FSHB protein results in increased secretion of Progesterone (PMID 17954979)
- GH1 protein promotes the reaction [FSHB protein results in increased abundance of Progesterone] (PMID 22067323)
- GH1 protein promotes the reaction [[FSHB protein results in increased expression of HSD3B2 mRNA] which results in increased abundance of Progesterone] (PMID 22067323)
- GH1 protein promotes the reaction [[FSHB protein results in increased expression of STAR mRNA] which results in increased abundance of Progesterone] (PMID 22067323)
- IGF1 protein promotes the reaction [FSHB protein results in increased abundance of Progesterone] (PMID 22067323)
- IGF1 protein promotes the reaction [[FSHB protein results in increased expression of HSD3B2 mRNA] which results in increased abundance of Progesterone] (PMID 22067323)
- IGF1 protein promotes the reaction [[FSHB protein results in increased expression of STAR mRNA] which results in increased abundance of Progesterone] (PMID 22067323)
- INHBA protein inhibits the reaction [FSHB protein results in increased secretion of Progesterone] (PMID 17954979)
- Metformin inhibits the reaction [FSHB protein results in increased secretion of Progesterone] (PMID 16760380)
- Methoxychlor metabolite inhibits the reaction [FSHB protein results in increased abundance of Progesterone] (PMID 16737795)
- NOG protein promotes the reaction [GH1 protein promotes the reaction [FSHB protein results in increased abundance of Progesterone]] (PMID 22067323)
- Octreotide inhibits the reaction [FSHB protein results in increased abundance of Progesterone] (PMID 23137853)
- pasireotide inhibits the reaction [FSHB protein results in increased abundance of Progesterone] (PMID 23137853)
- pyrazolanthrone inhibits the reaction [FSHB protein results in increased abundance of Progesterone] (PMID 22067323)
- RARRES2 protein inhibits the reaction [FSHB protein results in increased abundance of Progesterone] (PMID 22948218)
- [Triclosan co-treated with FSHB protein] results in increased secretion of Progesterone (PMID 30447264)
- tyrphostin AG 1024 inhibits the reaction [FSHB protein results in increased abundance of Progesterone] (PMID 22067323)
- U 0126 inhibits the reaction [FSHB protein results in increased abundance of Progesterone] (PMID 22067323)
- [Progesterone co-treated with Norepinephrine] results in increased expression of GABPA mRNA (PMID 16954335)
- GABRA4 protein affects the susceptibility to Progesterone (PMID 12522171)
- [Progesterone co-treated with estradiol 3-benzoate] results in decreased expression of GABRA4 mRNA (PMID 19394921)
- Finasteride inhibits the reaction [Progesterone affects the expression of GABRD mRNA] (PMID 16879715, 16914187)
- Finasteride inhibits the reaction [Progesterone affects the expression of GABRD protein] (PMID 16879715, 16914187)
- Dizocilpine Maleate inhibits the reaction [[Estradiol co-treated with Progesterone] results in increased expression of GAL mRNA] (PMID 8730651)
- [Estradiol co-treated with Progesterone] results in increased expression of GAL mRNA (PMID 8730651)
- [Estrogens co-treated with Progesterone] results in increased expression of GAL mRNA (PMID 7512492)
- Pentobarbital inhibits the reaction [[Estrogens co-treated with Progesterone] results in increased expression of GAL mRNA] (PMID 7512492)
- Phenoxybenzamine inhibits the reaction [[Estrogens co-treated with Progesterone] results in increased expression of GAL mRNA] (PMID 7512492)
- Finasteride inhibits the reaction [Progesterone results in increased expression of GFAP mRNA] (PMID 19360904)
- [Progesterone co-treated with Estradiol] results in decreased activity of GPT protein (PMID 15820610)
- [Estradiol co-treated with Progesterone co-treated with Methylnitrosourea] results in increased expression of GRB2 mRNA (PMID 22465879)
- [Estradiol co-treated with Progesterone co-treated with Methylnitrosourea] results in increased expression of GRB2 protein (PMID 22465879)
- Estradiol inhibits the reaction [Progesterone results in decreased expression of GSK3B mRNA] (PMID 17170212)
- [Progesterone co-treated with Estradiol] affects the expression of GSTA2 mRNA (PMID 24777823)
- HCRT protein results in decreased secretion of Progesterone (PMID 22749989)
- [Estradiol co-treated with Progesterone] results in increased expression of HOXA10 mRNA (PMID 18653720)
- [Estradiol co-treated with Progesterone] results in increased expression of HOXA10 protein (PMID 18653720)
- [Estradiol co-treated with Progesterone] results in increased expression of HOXA11 mRNA (PMID 18653720)
- HSD3B1 protein affects the metabolism of Progesterone (PMID 15261307)
- [estradiol 3-benzoate co-treated with Progesterone] results in increased expression of HSPA8 mRNA (PMID 9990085)
